Pathway: peroxisomal fatty acid beta-oxidation
Organism: Arabidopsis thaliana (Mouse-ear cress)

Class: Lipid metabolism

Member: Acyl-coenzyme A oxidase 3, peroxisomal, gene ACX3 (At1g06290), UniProt P0CZ23, EC 1.3.3.6
  a 2,3-saturated acyl-CoA + O2 = a (2E)-enoyl-CoA + H2O2 [RHEA:38959]
  Cofactors: FAD
  Location: Peroxisome
